Relations of Homo sapiens AMIGO2 in Comparative Toxicogenomics Database, through Pathway Commons
Gene-to-gene relations here were derived automatically, often by joining two papers through a shared chemical. They need not mean that one gene acts on the other.

AMIGO2 has its expression controlled by ESR2 [PMID 19059307]; INS [PMID 28628672]; NOG [PMID 27188386]; TGFB1 [PMID 30165855].
AMIGO2 is affected by 17beta-estradiol [PMID 19619570, 20106945, 20660070, 30165855, 31614463]; 2,3,7,8-tetrachlorodibenzodioxine [PMID 19619570, 20106945, 22298810, 24680724, 26290441]; 2-palmitoylglycerol [PMID 37199045]; 3-isobutyl-1-methyl-7H-xanthine [PMID 28628672]; 6alpha-methylprednisolone [PMID 19192274]; Dasatinib [PMID 20579391]; N-Nitrosopyrrolidine [PMID 32234424]; Resveratrol [PMID 23557933]; S-(1,2-dichlorovinyl)-L-cysteine [PMID 35811015]; acrylamide [PMID 32763439]; aflatoxin B1 [PMID 22100608]; all-trans-retinoic acid [PMID 21934132]; aristolochic acid A [PMID 33212167]; azathioprine [PMID 19192274]; benzo[a]pyrene [PMID 27901495]; bisphenol A [PMID 25181051, 26063408, 27685785, 38074096]; butanal [PMID 26079696]; cadmium atom [PMID 35301059]; cisplatin [PMID 27392435]; crocidolite asbestos [PMID 24160326, 25757056]; cyclosporin A [PMID 20106945, 30008028]; deoxynivalenol [PMID 31863870]; dexamethasone [PMID 28628672]; dorsomorphin [PMID 27188386]; doxorubicin [PMID 29803840].
AMIGO2 is affected by genistein [PMID 26865667]; indometacin [PMID 16984733, 28628672]; irinotecan [PMID 18927307]; mercury dibromide [PMID 26272509, 27188386]; methotrexate [PMID 19192274]; methylarsonous acid [PMID 22108045, 24625837]; methylmercury chloride [PMID 23179753]; mono(2-ethylhexyl) phthalate [PMID 36695872]; ochratoxin A [PMID 29098329, 30008028]; panobinostat [PMID 26272509, 27188386]; paracetamol [PMID 22230336, 30008028]; phenylmercury acetate [PMID 26272509, 27188386]; piroxicam [PMID 19192274]; potassium bromate [PMID 30008028]; potassium chromate [PMID 22714537]; prednisolone [PMID 19192274]; progesterone [PMID 20660070]; raloxifene hydrochloride [PMID 19059307]; sodium arsenite [PMID 29301061, 34032870]; sodium aurothiomalate [PMID 19192274]; sunitinib [PMID 31533062]; tamoxifen [PMID 19059307]; tert-butyl hydroperoxide [PMID 15336504]; testosterone [PMID 33359661]; trichostatin A [PMID 24935251, 26272509, 27188386].
AMIGO2 is affected by triclosan [PMID 30510588]; valproic acid [PMID 23179753, 24383497, 24935251, 26272509, 27188386, 28001369 and 1 more].